Reaction: 4-Methylumbelliferyl-beta-D-xylobioside (MNXM166438) + H2O (WATER) = 4-methylumbelliferone (MNXM3866) + beta-D-xylose (MNXM5071)
Not balanced or not checked.

The same reaction in each source database:
- SABIO-RK: H2O + 4-Methylumbelliferyl-beta-D-xylobioside = beta-D-Xylose + 4-Methylumbelliferone

Names: endo-1,4-beta-xylanase
EC numbers: 3.2.1.8 (endo-1,4-beta-xylanase)
Source identifiers: SABIO-RK 10622
MetaNetX MNXR129888
